Differences in purine metabolic pathways between groups
The effects of differential feeding on ileum development, digestive ability and health status of newborn calves. Jie Wang, et al. Front Vet Sci. 2023;10(NA):1255122. PMC10514501, F10

Differences in purine metabolic pathways between groups. The black box is marked as the intermediate product in the purine metabolic pathway. The black arrow is marked with enzymes annotated in the kegg enzyme database. The red-labeled enzyme is unique in SF and TMR.

Automatic matches of the figure's words to Homo sapiens gene names (unchecked): MTG1, ATP8A2, IDH1, IDH2, WDTC1, NT5C2, EMP2, IMPA1, BRAP, APRT, MFAP1
